Organism: Homo sapiens

## Subunits
DNA ligase 4 (LIG4, UniProt P49917), EC 6.5.1.1. Efficiently joins single-strand breaks in a double-stranded polydeoxynucleotide in an ATP-dependent reaction. Involved in DNA non-homologous end joining (NHEJ) required for double-strand break repair and V(D)J recombination. The LIG4-XRCC4 complex is responsible for the NHEJ ligation step, and XRCC4 enhances the joining activity of LIG4. Binding of the LIG4-XRCC4 complex to DNA ends is dependent on the assembly of the DNA-dependent protein kinase complex DNA-PK to these DNA ends.
DNA repair protein XRCC1 (XRCC1, UniProt P18887). Corrects defective DNA strand-break repair and sister chromatid exchange following treatment with ionizing radiation and alkylating agents.

Enzyme or complex: DNA ligase IV-XRCC1 complex